KRT77: innate immunity interactions
Curated in InnateDB. Organism: Homo sapiens.

KRT77 interacts with NFKBIL1 (physical association). affinity chromatography technology, epithelial cell, embryonic kidney cell line, PMID 17353931
KRT77 interacts with NFKBIL1 (physical association). anti tag coimmunoprecipitation, epithelial cell, embryonic kidney cell line, PMID 17353931; affinity chromatography technology, PMID 17353931